Curated chemical-gene interactions, Comparative Toxicogenomics Database
Organism: Cricetulus griseus

Interactions in context:
- the compound inhibits the reaction [ABCB1A protein results in decreased susceptibility to Dactinomycin] (PMID 7907587)
- the compound inhibits the reaction [ABCB1A protein results in decreased susceptibility to Daunorubicin] (PMID 7907587)
- the compound inhibits the reaction [ABCB1A protein results in decreased susceptibility to Thapsigargin] (PMID 7907587)

Compound: Mitotane (MeSH D008939)
